Caption: The genomic activity signaling of nuclear estrogen receptors (ERs) can be inhibited by ER-α36. The classical pathway of estrogen signaling is ligand-activated ERs bind specifically to estrogen response elements (EREs) in the promoter of target genes. The ligand-dependent indirect genomic regulation of gene transcription includes interactions with other transcription factors (TF). In ligand-independent pathway, ERs can be stimulated by other signaling pathways, such as growth factor signaling which eliciting genomic effects in the absence of ligands. In this case, activated kinases phosphorylate ERs, it thereby activate them to dimerize, bind DNA and regulate genes. ER-α36 can suppress both estrogen-dependent and estrogen-independent transactivation functions which signaling through nuclear ERs like ER-α66 and ER-β.
Paper: The therapeutic target of estrogen receptor-alpha36 in estrogen-dependent tumors. Yu Gu, et al. J Transl Med. 2014;12:16-16. PMC3899443, F3
Pathway figure: The genomic activity signaling of nuclear estrogen receptors (ERs) can be inhibited by ERA36
